Cellular metabolism in replicating INS 832/13
Cell cycle–related metabolism and mitochondrial dynamics in a replication-competent pancreatic beta-cell line. Chiara Montemurro, et al. Cell Cycle. 2017;16(21):2086-2099. PMC5731404, Figure 8

Cellular metabolism in replicating INS 832/13. Schematic of the metabolic changes in INS 832/13 cells synchronized at G1/S, S and G2/M. At G1/S fused-to-intermediate mitochondria dominate and coincide with a peak in the pyruvate anaplerosis; this is alternated in the S phase by a higher involvement of pyruvate dehydrogenase branch of the TCA cycle and more prominent diversion of glucose into the pentose phosphate pathway while at G2/M more fatty acids are synthesized important for securing membrane formation in mitosis and there is another rise in Ca2+ necessary for mitosis. Mitochondria are more fragmented in the S phase and at G2/M phase of the cell cycle to secure mitochondrial inheritance during division.
